Ehd1: innate immunity interactions
Curated in InnateDB. Organism: Mus musculus.

Eed interacts with Ehd1 (physical association). coimmunoprecipitation, stem cell, embryo, PMID 24457600; affinity chromatography technology, PMID 24457600
Ehd1 interacts with Cebpd (physical association; Ehd1 dna). chromatin immunoprecipitation array, macrophage, bone marrow, PMID 19270711
Ehd1 interacts with Irf8 (physical association; Ehd1 dna). chromatin immunoprecipitation array, macrophage, ascites, PMID 21731497